Caption: Structures of bioactive polyphenolic compounds effective in NF-κB signaling pathway-associated neurological disorders
Paper: Polyphenols Targeting NF-κB Pathway in Neurological Disorders: What We Know So Far?. Abdullah Al Mamun, et al. Int J Biol Sci. 2024;20(4). PMC10878147, F4
Pathway figure: Polyphenols Targeting NFKB Pathway in Neurological Disorders: What We Know So Far?
